Organism: Homo sapiens

Components:
FANCG (Fanconi anemia group G protein, UniProt O15287), 1 copy
FANCA (Fanconi anemia group A protein, UniProt O15360), 1 copy
FANCC (Fanconi anemia group C protein, UniProt Q00597), 1 copy
FAAP100 (Fanconi anemia core complex-associated protein 100, UniProt Q0VG06), 2 copies
FAAP20 (Fanconi anemia core complex-associated protein 20, UniProt Q6NZ36)
FANCB (Fanconi anemia group B protein, UniProt Q8NB91), 2 copies
FANCE (Fanconi anemia group E protein, UniProt Q9HB96), 1 copy
FANCF (Fanconi anemia group F protein, UniProt Q9NPI8), 1 copy
FANCL (E3 ubiquitin-protein ligase FANCL, UniProt Q9NW38), 2 copies

Disease: Fanconi anemia (FA) is a hereditary DNA repair disorder characterized by progressive pancytopenia with bone marrow failure, variable congenital malformations and predisposition to develop hematological or solid tumors. [MONDO:0019391]
EC: 2.3.2.27
hu.MAP: huMAP3_15301.1
Evidence: biological system reconstruction evidence based on inference from background scientific knowledge used in manual assertion (ECO:0005547)
References: PMID 19965384, PMID 24910428, PMID 22343915, PMID 31666700, PMID 24773018

Complex: Fanconi anemia ubiquitin ligase complex
Complex Portal accession: CPX-6263
Also called: Fanconi anaemia nuclear complex; FA complex

Ubiquitin ligase complex required for the repair of DNA interstrand crosslinks (ICL) and related lesions. The complex is activated when a replication fork stalls at an ICL and monoubiquitinates the Fanconi anemia ID complex (CPX-6264) in the presence of UBE2T (Q9NPD8), conjugating one ubiquitin molecule to each protein component. UBE2T acts as a specific E2 ubiquitin-conjugating enzyme for the complex. Monoubiquitination of ID is essential for ICL repair by excision, trans-lesion synthesis and homologous recombination.

Properties: FANCL, FANCB and FAAP100 form the catalytic module, FANCA, FANCG and FAAP20 are proposed to act as a chromatin targeting module, with FANCC, FANCE and FANCF forming a second, non-redundant chromatin binding/substrate recognition unit. A ubiquitin-binding zinc-finger domain of FAAP20 is required for DNA-damage-induced chromatin binding of FANCA. A dimer of FANCB-FAAP100 heterodimers is located in the middle region of the structure with FANCL interacting with the FANCB-FAAP100 coiled coil.

Gene Ontology: ubiquitin protein ligase activity (GO:0061630); interstrand cross-link repair (GO:0036297); ubiquitin binding (GO:0043130); Fanconi anaemia nuclear complex (GO:0043240); chromatin (GO:0000785); damaged DNA binding (GO:0003684)